MNXR193776: reaction in the MetaNetX namespace

Reaction: P. gingivalis uncapped core I-lipid A (penta-acylated) + 2 a 1,2-diacyl-sn-glycerol = P. gingivalis (alpha-D-mannosyl)4-[allosaminyl]-phosphoglycerol-lipid A (penta-acylated) + 2 a phosphatidylethanolamine
Mass and charge balanced.
Compounds:
- P. gingivalis uncapped core I-lipid A (penta-acylated) (MNXM1132818; metacycM:CPD-24246), C146H266N5O73P5, charge -6, SMILES CCCCCCCCCCCCCCCC(=O)O[C@H](CCCCCCCCCCCC(C)C)CC(=O)N[C@H]1[C@H](OC[C@H]2O[C@H](OP(=O)([O-])[O-])[C@H](NC(=O)C[C@H](O)CCCCCCCCCCCC(C)C)[C@@H](OC(=O)C[C@H](O)CCCCCCCCCCCCC)[C@@H]2O)O[C@H](CO[C@]2(C(=O)[O-])C[C@@H](O[C@]3(C(=O)[O-])C[C@@H](O)[C@@H](O)[C@@H]([C@H](O)CO)O3)[C@@H](OP(=O)([O-])OC[C@H](CO[C@H]3O[C@H](CO)[C@@H](O)[C@@H](O)[C@H]3[NH3+])O[C@H]3O[C@H](CO)[C@@H](O)[C@H](O[C@H]4O[C@H](COP(=O)([O-])OCC[NH3+])[C@@H](O)[C@H](O[C@H]5O[C@H](COP(=O)([O-])OCC[NH3+])[C@@H](O)[C@H](O[C@H]6O[C@H](CO)[C@@H](O)[C@H](O)[C@@H]6O)[C@@H]5O)[C@@H]4O)[C@@H]3O)[C@@H]([C@H](O)CO)O2)[C@@H](OP(=O)([O-])[O-])[C@@H]1OC(=O)C[C@H](O)CCCCCCCCCC(C)C
- a 1,2-diacyl-sn-glycerol (MNXM738562; metacycM:DIACYLGLYCEROL), C5H6O5*2, charge 0, SMILES [*]C(=O)OC[C@H](CO)OC([*])=O
- P. gingivalis (alpha-D-mannosyl)4-[allosaminyl]-phosphoglycerol-lipid A (penta-acylated) (MNXM1132825; metacycM:CPD-24254), C142H254N3O67P3, charge -6, SMILES CCCCCCCCCCCCCCCC(=O)O[C@H](CCCCCCCCCCCC(C)C)CC(=O)N[C@H]1[C@H](OC[C@H]2O[C@H](OP(=O)([O-])[O-])[C@H](NC(=O)C[C@H](O)CCCCCCCCCCCC(C)C)[C@@H](OC(=O)C[C@H](O)CCCCCCCCCCCCC)[C@@H]2O)O[C@H](CO[C@]2(C(=O)[O-])C[C@@H](O[C@]3(C(=O)[O-])C[C@@H](O)[C@@H](O)[C@@H]([C@H](O)CO)O3)[C@@H](OP(=O)([O-])OC[C@H](CO[C@H]3O[C@H](CO)[C@@H](O)[C@@H](O)[C@H]3[NH3+])O[C@H]3O[C@H](CO)[C@@H](O)[C@H](O[C@H]4O[C@H](CO)[C@@H](O)[C@H](O[C@H]5O[C@H](CO)[C@@H](O)[C@H](O[C@H]6O[C@H](CO)[C@@H](O)[C@H](O)[C@@H]6O)[C@@H]5O)[C@@H]4O)[C@@H]3O)[C@@H]([C@H](O)CO)O2)[C@@H](OP(=O)([O-])[O-])[C@@H]1OC(=O)C[C@H](O)CCCCCCCCCC(C)C
- a phosphatidylethanolamine (MNXM734020; metacycM:L-1-PHOSPHATIDYL-ETHANOLAMINE), C7H12NO8P*2, charge 0, SMILES [*]C(=O)OC[C@H](COP(=O)([O-])OCC[NH3+])OC([*])=O
EC numbers: 2.7.8

The same reaction in each source database:
- MetaCyc RXN-22258: 2 a phosphatidylethanolamine + P. gingivalis (alpha-D-mannosyl)4-[allosaminyl]-phosphoglycerol-lipid A (penta-acylated) => 2 a 1,2-diacyl-sn-glycerol + P. gingivalis uncapped core I-lipid A (penta-acylated)
